One subsystem of Berzins2022 - Crypthecodinium cohnii medium scale model (BioModels MODEL2112300001), a genome-scale metabolic model of Crypthecodinium cohnii: 5 reactions.

1. Nitrite Reductase (NADH), EC 1.7.1.4, 1.7.1.15
   2 H2O + 3 NAD+ + Ammonia ⇌ 3 NADH + 3 H+ + Nitrite  (cytoplasm)
   Rhea 24631; KEGG R00787
   Note: Included by getKEGGModelForOrganism (using HMMs)

2. Nitrite Reductase (NADPH), EC 1.7.1.4
   2 H2O + 3 NADP+ + Ammonia ⇌ 3 NADPH + 3 H+ + Nitrite  (cytoplasm)
   Rhea 24635; KEGG R00789
   Note: Included by getKEGGModelForOrganism (using HMMs)

3. Nitrate reductase (NADH), EC 1.7.1.1, 1.7.1.2
   H2O + NAD+ + Nitrite ⇌ NADH + H+ + Nitrate  (cytoplasm)
   Rhea 17916; KEGG R00794
   Note: Included by getKEGGModelForOrganism (using HMMs)

4. HCO3 equilibration reaction, EC 4.2.1.1
   H+ + HCO3- ⇌ H2O + CO2  (cytoplasm)
   KEGG R10092
   Note: Included by getKEGGModelForOrganism (using HMMs)

5. HCO3 equilibration reaction, EC 4.2.1.1
   H+ + HCO3- ⇌ CO2 + H2O  (mitochondrion)
   KEGG R10092
   Note: Included by getKEGGModelForOrganism (using HMMs)

Subsystem: Nitrogen metabolism